Diglucosyl-diacylglycerol (cpd12815) in ModelSEED biochemistry

formula C17H26O15R2, charge 0, mass 472.0; SMILES *C(=O)OC[C@H](CO[C@@H]1O[C@H](CO[C@@H]2O[C@H](CO)[C@@H](O)[C@H](O)[C@H]2O)[C@@H](O)[C@H](O)[C@H]1O)OC(*)=O

Synonyms: 1,2-Diacyl-3-O-(beta-D-glucopyranosyl(1->6)-O-beta-D- glucopyranosyl)-sn-glycerol; 1,2-Diacyl-3-O-(beta-D-glucopyranosyl(1->6)-O-beta-D- glucopyranosyl)sn-glycerol; 1,2-Diacyl-3-O-(beta-D-glucopyranosyl(1->6)-O-beta-D-glucopyranosyl)-sn-glycerol; 1,2-diacyl-3-O-(6'-(beta-D-glucosyl)-beta-D-glucosyl)-sn-glycerol; 1,2-diacyl-3-O-(beta-D-glucosyl-(1->6)-beta-D-glucosyl)-sn-glycerol; Glc-beta1->6Glc-beta1->3acyl2Gro; Glc2-DAG; Glcbeta1->6Glcbeta1->3acyl2Gro

KEGG C06040; MetaCyc diacyl-3-O-glucl-1-6-gluc-sn-glycerol; ChEBI 76264

Formed in:
- UDP-glucose + Glcbeta1->3acyl2Gro <=> UDP + H+ + Diglucosyl-diacylglycerol (rxn06671, EC 2.4.1.-, 2.4.1.315)
- Diglucosyl-diacylglycerol [inside] <=> Diglucosyl-diacylglycerol [outside] (rxn40856)
Consumed in:
- Phosphatidylglycerol + Diglucosyl-diacylglycerol <=> 1,2-Diacyl-sn-glycerol + Glycerophosphoglycoglycerolipid (rxn06850, EC 2.7.8.20)
- 18.9 Phosphatidylglycerol + 4 Glcbeta1->3acyl2Gro + 42.5 Cardiolipin + 30.3 Diglucosyl-diacylglycerol + 4.3 lysophosphatidylglycerol <=> 100 LIP (rxn11298)
- Diglucosyl-diacylglycerol + D-alanyl-D-galactosyl-poly(glycerol phosphate) <=> H2O + LTA (rxn11315)
- Diglucosyl-diacylglycerol + L-1-PHOSPHATIDYL-GLYCEROL <=> 1,2-Diacyl-sn-glycerol + Gro-P-Glc2-DAG (rxn43666, EC 2.7.8.M3)
- UDP-glucose + Diglucosyl-diacylglycerol <=> UDP + H+ + diacyl-3-Glc-16-Glc-16-Glc-glycerol (rxn45149)